A biochemical reaction

Equation
ATP + D-Tagatose <=> ADP + D-Tagatose 6-phosphate

Compounds
- ATP (C00002, C10H16N5O13P3)
- ADP (C00008, C10H15N5O10P2)
- D-Tagatose (C00795, C6H12O6)
- D-Tagatose 6-phosphate (C01097, C6H13O9P)

Substrate-product pairs
- ATP / ADP (RC00002)
- D-Tagatose / D-Tagatose 6-phosphate (RC00810)

Pathways
- Galactose metabolism (map00052)
- Metabolic pathways (map01100)

Name of this reaction: ATP:D-tagatose 6-phosphotransferase
KEGG reaction R02927

Enzymes
- tagatose kinase (EC 2.7.1.101)

Orthologs
- tagatose kinase (fk, K21621)

Cross-references
- RHEA: 15516
